OTUB1
Type: protein
Organism: Homo sapiens
Identifier: Q96FW1
Protein name: Ubiquitin thioesterase OTUB1

Targets:
- OTUB1 down-regulates UBE2N by binding. PMID 21763684
- OTUB1 stabilizes TP53 by deubiquitination. PMID 34785775
- OTUB1 down-regulates the activity of ESR1 by deubiquitination. PMID 19383985